Carbon fixation in photosynthetic organisms /// Pyruvate metabolism in an organism that the file does not name
Subsystem of OptFlux repository model iCM925, a genome-scale metabolic model of an organism that the file does not name. It holds 1 reaction and 1 gene.

- atp + pi + pyr → amp + h + pep + ppi in the cytoplasm. Pyruvate,phosphate dikinase. (EC 2.7.9.1), encoded by Cbei_0849.